Organism: Thermotoga petrophila (strain ATCC BAA-488 / DSM 13995 / JCM 10881 / RKU-1)

Sub-pathway: beta-alanine from L-aspartate
Step 1 of 1: Aspartate 1-decarboxylase, gene panD (Tpet_1803), UniProt A5INN0, EC 4.1.1.11
  L-aspartate + H(+) = beta-alanine + CO2 [RHEA:19497]
  Cofactors: pyruvate
  Location: Cytoplasm
  Function: Catalyzes the pyruvoyl-dependent decarboxylation of aspartate to produce beta-alanine.
  Evidence for the pathway: by sequence model

Sub-pathway: (R)-pantothenate from (R)-pantoate and beta-alanine
Step 1 of 1: Pantothenate synthetase, gene panC (Tpet_1667), UniProt A5IN99, EC 6.3.2.1
  (R)-pantoate + beta-alanine + ATP = (R)-pantothenate + AMP + diphosphate + H(+) [RHEA:10912]
  Location: Cytoplasm
  Evidence for the pathway: by sequence model

Pathway: (R)-pantothenate biosynthesis (cofactor biosynthesis) in Thermotoga petrophila (strain ATCC BAA-488 / DSM 13995 / JCM 10881 / RKU-1).
